Protein complexes predicted from mass spectrometry experiments, hu.MAP 3.0, confidence level 6 of 6 (1 is the highest)
Organism: Homo sapiens
Each line gives the genes, then the name.

NOBOX, OSM, IL6ST, FOXE3, C5orf22, PARM1 -> Complex 14525.1
CXorf66, ACSBG1, ANKRD50 -> Complex 14526.1
ZNF154, SMTNL2, DRC5 -> Complex 14527.1
PXDNL, RHOBTB1, KLHL18, APBB3, CALCA, DCAF8L2, COPS2, RBX1, GPS1, ERCC8, CUL2, CUL3, CUL4A, CUL4B, LRRC14, NEDD8, DDB1, ANKRD39, DCAF6, BRWD3, KLHL24, COPS6, KCTD20, DCAF11, DCAF4, COPS9, DDB2, APPBP2, COPS5, FBXO17, FEM1C, LRR1, CRBN, COPS8, KLHDC3, BTBD10, COPS4, DDA1, BTBD2, RHOBTB2, BTBD1, COPS7B, DCAF16, DTL, KLHL42, KLHL13, COPS7A, FEM1B, COPS3 -> Complex 14528.1
PHLPP1, USP12, VSX2, USP46, DMWD, PHLPP2, DNAAF11, WDR48, WDR20, RAD51AP1 -> Complex 14529.1
TLR3, AGBL4, TYW1B -> Complex 14530.1
CEP19, ILKAP -> Complex 14531.1
SLPI, SPRR2D, ITGA9 -> Complex 14532.1
PTPA, BLTP1, CCDC28A -> Complex 14533.1
TSPAN9, IMMP2L, EVA1B, CA14 -> Complex 14534.1
HBE1, HBG1, CPEB4, CPEB2 -> Complex 14535.1
ACLY, KLHDC9, KLHL25 -> Complex 14536.1
CES2, TMPRSS11D, AGR2, ADH1C, STATH, CEACAM5, MGP, CD14, MUC1, FUT3, GPX3, DPP4, NUCB2, SAMD9, CXCL17, RPTN, GBP6, VSIG10L, C1orf116, TPPP3, RNF39, TREM2, KLK14, KLK13 -> Complex 14537.1
GRIN1, TMEM158 -> Complex 14538.1
DDX3X, ANG, HOXC6, RNASE2, RNH1, HOXB9, HOXB4, HOXA6, RNASE4, HOXA4, ZNF282 -> Complex 14539.1
PSPH, CD300E -> Complex 14540.1
HERPUD1, UNC50, SYVN1, GPR27 -> Complex 14541.1
DLGAP2, DLG2, DLG3, DLGAP4 -> Complex 14542.1
KCNJ12, ADCK2, KCNMB3 -> Complex 14543.1
CLPTM1, SRD5A2, SLC10A2, ODF4, ROBO1 -> Complex 14544.1
PTPRA, CYB561, ASNSD1, SELENOK -> Complex 14545.1
SIVA1, PCNA, SLC10A1, PCLAF -> Complex 14546.1
MFN2, UQCC6 -> Complex 14547.1
AZIN1, ODC1, OAZ1, RGN, OAZ3 -> Complex 14548.1
ADA, MPI, PTRHD1 -> Complex 14549.1
MBLAC1, H1-7, RNF217 -> Complex 14550.1
ENC1, ACLY, KLHL25 -> Complex 14551.1
CDH19, SFXN1, THAP1 -> Complex 14552.1
NT5DC3, KLHDC9, NT5DC2 -> Complex 14553.1
GCK, HK3, SEC22C -> Complex 14554.1
IFIT1, PHACTR4 -> Complex 14555.1
CYP3A4, EPX, BPI, CYP3A5, CYP3A43 -> Complex 14556.1
TRIM6-TRIM34, TRIM5 -> Complex 14557.1
GLRX3, RGS20, RGS19, CIAPIN1, MPLKIP, Q9H3K6, NDOR1, NARF, BOLA1 -> Complex 14558.1
GTPBP1, BUD23, NEMF, EIF5B, BANF1, SFPQ, MPG, DEK, PRRC2A, IFRD2, G3BP1, PDAP1, UBAP2L, CAPRIN1, USP10, NONO, TSLIG3B, ESCO2, HABP4, GIGYF2, KIAA0408, YTHDF3, MTDH, ZNF598, PROSER1, ZNF677, ZC3H7A, SERBP1, TSLIG3A, AKR7L, ZC3H15, PSPC1, DDX1, KAT6A, EMG1, CCDC124, TMA16, TSLIG2, LSG1, AVEN, CDC42SE1, TRMT112, G3BP2, PA2G4, RTRAF, DRG1, RTCB -> Complex 14559.1
COX7A2L, OPLAH, UQCRQ, MT-CYB, COX6C, COX6A1, COX7A2, ATP1B2, UQCRB, COX5A, UQCRC1, PTGES2, CPQ -> Complex 14560.1
CAMTA2, PSME3IP1 -> Complex 14561.1
ERC2, DCK, DGUOK, PLEKHG2 -> Complex 14562.1
Q16385, SSX7, SYS1, SSX3 -> Complex 14563.1
TBC1D3F, ZNF140, ZBTB49, WDR83, RIMS4, SPATA6 -> Complex 14564.1
